A compound

## Properties
Formula: C36H63N2O16R

## Reactions
Galactosylceramide + N-Acetylneuraminate <=> this compound + H2O (R04018, EC 3.2.1.18)

## Pathways
Sphingolipid metabolism (map00600)
Metabolic pathways (map01100)

Name of this compound: GM4
KEGG compound C06128
Also called: N-Acetylneuraminyl-galactosylceramide; Neu5Ac-alpha2->3Gal-beta1->1'Cer

## Comment
Generic compound in reaction hierarchy
Same as: G00317

## Cross-references
PubChem: 8385
